RHEA:66292: an inositol-1-phospho-N-(2-hydroxyacyl)-4R-hydroxysphingoid base + GDP-alpha-D-mannose = an alpha-D-mannosylinositol-1-phospho-N-(2-hydroxyacyl)-4R-hydroxysphingoid base + GDP + H(+)

Left side:
- an inositol-1-phospho-N-(2-hydroxyacyl)-4R-hydroxysphingoid base [Ins-1-P-Cer-C(1−)]: CHEBI:74596; formula C12H21NO13PR2, charge -1; SMILES [1*][C@@H](O)[C@@H](O)[C@H](COP(=O)([O-])O[C@@H]1[C@H](O)[C@H](O)[C@@H](O)[C@H](O)[C@H]1O)NC(=O)C([2*])O
- GDP-alpha-D-mannose [GDP-α-D-mannose(2−)]: CHEBI:57527; formula C16H23N5O16P2, charge -2; SMILES Nc1nc2c(ncn2[C@@H]2O[C@H](COP(=O)([O-])OP(=O)([O-])O[C@H]3O[C@H](CO)[C@@H](O)[C@H](O)[C@@H]3O)[C@@H](O)[C@H]2O)c(=O)[nH]1
Right side:
- an alpha-D-mannosylinositol-1-phospho-N-(2-hydroxyacyl)-4R-hydroxysphingoid base [mannosyl-α-1→6-inositol-1-phospho-N-(2-hydroxyacyl)-phytoceramide(1−)]: CHEBI:167046; formula C18H31NO18PR2, charge -1; SMILES [1*][C@@H](O)[C@@H](O)[C@H](COP(=O)([O-])O[C@@H]1[C@H](O)[C@H](O)[C@@H](O)[C@H](O)[C@H]1O[C@H]1O[C@H](CO)[C@@H](O)[C@H](O)[C@@H]1O)NC(=O)C([2*])O
- GDP [GDP(3−)]: CHEBI:58189; formula C10H12N5O11P2, charge -3; SMILES Nc1nc2c(ncn2[C@@H]2O[C@H](COP(=O)([O-])OP(=O)([O-])[O-])[C@@H](O)[C@H]2O)c(=O)[nH]1
- H(+) [hydron]: CHEBI:15378; formula H, charge 1; SMILES [H+]
Reaction SMILES (left to right): [1*][C@@H](O)[C@@H](O)[C@H](COP(=O)([O-])O[C@@H]1[C@H](O)[C@H](O)[C@@H](O)[C@H](O)[C@H]1O)NC(=O)C([2*])O.NC1=NC2=C(N=CN2[C@@H]2O[C@H](COP(=O)([O-])OP(=O)([O-])O[C@H]3O[C@H](CO)[C@@H](O)[C@H](O)[C@@H]3O)[C@@H](O)[C@H]2O)C(=O)N1>>[1*][C@@H](O)[C@@H](O)[C@H](COP(=O)([O-])O[C@@H]1[C@H](O)[C@H](O)[C@@H](O)[C@H](O)[C@H]1O[C@H]1O[C@H](CO)[C@@H](O)[C@H](O)[C@@H]1O)NC(=O)C([2*])O.NC1=NC2=C(N=CN2[C@@H]2O[C@H](COP(=O)([O-])OP(=O)([O-])[O-])[C@@H](O)[C@H]2O)C(=O)N1.[H+]
Status: approved, chemically balanced.
Specific form of: an inositol-1-phospho-N-(2-hydroxyacyl)-4R-hydroxysphingoid base + GDP-alpha-D-mannose = a mannosylinositol-1-phospho-N-(2-hydroxyacyl)-4R-hydroxysphingoid base + GDP + H(+) (RHEA:55536)
General form of 1 reaction(s):
- an inositol-1-phospho-N-(2-hydroxy-very-long-chain fatty acyl)-4R-hydroxysphingoid base + GDP-alpha-D-mannose = an alpha-D-mannosyl-(1<->6)-1D-myo-inositol-1-phospho-N-(2-hydroxy-very-long-chain fatty acyl)-(R)-4-hydroxysphingoid base + GDP + H(+) (RHEA:61496)

Literature: PMID:9323360, PMID:12954640
